EC 5.1.3.1: ribulose-phosphate 3-epimerase (BRENDA) (part 2 of 2)
Reaction: D-ribulose 5-phosphate = D-xylulose 5-phosphate

Protein in Synechocystis sp.: studied in [Wise 2004]; PCC 6803 [Jansen 2010]
Function in Synechocystis sp.: metabolism (the growth condition-dependent enzyme is present in the proteomes of wild-type and zwf strains and is downregulated under mixotrophic growth conditions. Twice the amount of xylulose-5-phosphate is synthesized during the Calvin cycle relative to ribose-5-phosphate in mixotrophical growth, and less epimerase is required for maximal conversion of xylulose-5-phosphate to ribulose-5-phosphate, especially during mixotrophic conditions when exogenously added glucose can contribute additional carbon skeletons to the Calvin cycle intermediates) [Jansen 2010]
Expression in Synechocystis sp.: down-regulated (the growth condition-dependent enzyme is present in the proteomes of wild-type and zwf strains and is downregulated under mixotrophic growth conditions) [Jansen 2010]
Source tissue in Synechocystis sp.: similar growth rates between the strains and identical soluble proteomes for wild-type and zwf mutant strains grown autotrophically or mixotrophically, twice the amount of xylulose-5-phosphate is synthesized during the Calvin cycle relative to ribose-5-phosphate in mixotrophical growth, with the epimerase being downregulated [Jansen 2010]
Crystal structure in Synechocystis sp.: crystals are grown using the microbatch technique from 22% methyl ether PEG 2000, 200 mM MgCl2, 100 mM MES pH 6.0. The crystals belong tp space group P2(1), with unit-cell parameters a = 82.6 A, b = 87.8 A, c = 97.8 A, beta = 114.6°, 1.6 A resolution [Wise 2004]
Names used in Synechocystis sp.: D-ribulose 5-phosphate 3-epimerase [Wise 2004]; RPE [Wise 2004]; Pentose-5-phosphate 3-epimerase [Jansen 2010]; slr1622 [Jansen 2010]

Protein in Rattus norvegicus: studied in [Wood 1970, Casazza 1986]
Substrates and products in Rattus norvegicus: D-Ribulose 5-phosphate -> D-Xylulose 5-phosphate [Wood 1970, Casazza 1986]
Source tissue in Rattus norvegicus: kidney [Wood 1970]; liver [Wood 1970, Casazza 1986]; muscle [Wood 1970]
Application in Rattus norvegicus: analysis (spectrophotometric assay for D-ribulose-5-phosphate 3-epimerase and D-ribose-5-phosphate ketol-isomerase) [Wood 1970]; analysis (spectrophotometric determination of ribulose 5-phosphate 3-epimerase in tissue extract) [Casazza 1986]

Protein in Solanum tuberosum: studied in [Kopp 1999]
Natural substrates and products in Solanum tuberosum: D-Ribulose 5-phosphate <=> D-Xylulose 5-phosphate (interconversion of ribulose 5-phosphate and xylulose 5-phosphate in the Calvin cycle and in the oxidative pentose phosphate pathway) [Kopp 1999]
Substrates and products in Solanum tuberosum: D-Ribulose 5-phosphate <=> D-Xylulose 5-phosphate (it is proposed that the reaction runs through a cis-ene-diolate intermediate) [Kopp 1999]
Localisation in Solanum tuberosum: chloroplast [Kopp 1999]
Subunits in Solanum tuberosum: hexamer (the thgree asymmetric subunits A, B and C for the hexamer by associating with subunits B, A, and C, respectively) [Kopp 1999]
Crystal structure in Solanum tuberosum: hanging drop vapor diffusion method [Kopp 1999]
Cloning in Solanum tuberosum: expression in Escherichia coli [Kopp 1999]

Protein in Lacticaseibacillus casei: A0A510WIR9 (A0A510WIR9: gene rpe or LCABL_29200) [Bourand 2013]
Natural substrates and products in Lacticaseibacillus casei: D-Ribulose 5-phosphate -> D-Xylulose 5-phosphate [Bourand 2013]; D-Ribulose 5-phosphate <=> D-Xylulose 5-phosphate [Bourand 2013]
Function in Lacticaseibacillus casei: metabolism (D-ribulose-5-P 3-epimerase catalyzes the second step of D-ribitol catabolism. The enzyme is probably involved in an alternative ribitol degradation pathway, which might be functional in Lactobacillus casei strain 64H but not in strain BL23, because one of the BL23 genes carries a frameshift mutation) [Bourand 2013]
Cloning in Lacticaseibacillus casei: DNA and amino acid sequence determination and analysis, expression as His-tagged enzyme [Bourand 2013]
Purification in Lacticaseibacillus casei: recombinant His-tagged enzyme [Bourand 2013]
Names used in Lacticaseibacillus casei: D-Ribulose-5-P 3-epimerase [Bourand 2013]

Protein in Synechocystis sp. PCC 6803: rpe (P74061) [Lin 2017]
Natural substrates and products in Synechocystis sp. PCC 6803: D-Ribulose 5-phosphate <=> D-Xylulose 5-phosphate [Lin 2017]
Variants in Synechocystis sp. PCC 6803: increased limonene production by genetic modifications: Two genes in the pentose phosphate pathway, rpi and rpe, are overexpressed in Synechocystis sp. PCC 6803 to divert carbon flux toward limonene production. The Abies grandis geranyl diphosphate synthase GPPS 2, that specifically produce geranyl diphosphate, is expressed to ensure sufficient geranyl diphosphate for limonene production. Codon-optimized limonene synthases from Mentha spicata and Citrus limon are heterologously expressed in Synechocystis sp. PCC 6803 to produce S-limonene and R-limonene, respectively, method overview and computational modeling [Lin 2017]
Cloning in Synechocystis sp. PCC 6803: gene rpe, recombinant overexpression in Synechocystis sp. PCC 6803 [Lin 2017]
Application in Synechocystis sp. PCC 6803: synthesis (the enzyme overexpression is part of the engineering of Synechocystis 6803 for photosynthetic limonene production) [Lin 2017]
Names used in Synechocystis sp. PCC 6803: Ribulose 5-phosphate 3-epimerase [Lin 2017]; RPE [Lin 2017]

Protein in Capsicum annuum: studied in [Thom 1998]
Natural substrates and products in Capsicum annuum: enzyme of pentose-phosphate pathway [Thom 1998]
Substrates and products in Capsicum annuum: D-Ribulose 5-phosphate -> D-Xylulose 5-phosphate [Thom 1998]
Localisation in Capsicum annuum: chloroplast [Thom 1998]; chromoplast [Thom 1998]
Source tissue in Capsicum annuum: fruit [Thom 1998]

Protein in Oryctolagus cuniculus: studied in [Wood 1970]
Substrates and products in Oryctolagus cuniculus: D-Ribulose 5-phosphate -> D-Xylulose 5-phosphate [Wood 1970]
Source tissue in Oryctolagus cuniculus: muscle [Wood 1970]
Application in Oryctolagus cuniculus: analysis (spectrophotometric assay for D-ribulose-5-phosphate 3-epimerase and D-ribose-5-phosphate ketol-isomerase) [Wood 1970]

Protein in Pigeon: studied in [Wood 1970]
Substrates and products in Pigeon: D-Ribulose 5-phosphate -> D-Xylulose 5-phosphate [Wood 1970]
Source tissue in Pigeon: liver [Wood 1970]
Application in Pigeon: analysis (spectrophotometric assay for D-ribulose-5-phosphate 3-epimerase and D-ribose-5-phosphate ketol-isomerase) [Wood 1970]

Protein in Cupriavidus necator: basonym Alcaligenes eutrophus [Kusian 1992]
Natural substrates and products in Cupriavidus necator: Calvin cycle enzyme [Kusian 1992]
Substrates and products in Cupriavidus necator: D-Ribulose 5-phosphate -> D-Xylulose 5-phosphate [Kusian 1992]
Cloning in Cupriavidus necator: Escherichia coli clones harboring the cfxE gene show up to 19-fold-higher activities of ribulose-phosphate 3-epimerase [Kusian 1992]

Protein in Pisum sativum: studied in [Anderson 2006]
Localisation in Pisum sativum: chloroplast stroma (nearest neighbor analyses of immunocytolocalization experiments indicate that glyceraldehyde-3-P dehydrogenase and phosphoribulokinase are located close to xylulose-5-P 3-epimerase in the pea leaf chloroplast stroma) [Anderson 2006]
Source tissue in Pisum sativum: leaf [Anderson 2006]
Names used in Pisum sativum: xylulose-5-P 3-epimerase [Anderson 2006]

Protein in Bacillus sp. (in: Bacteria): mutant strain that lacks D-ribulose-5-phosphate 3-epimerase [Sasajima 1974a]
Substrates and products in Bacillus sp. (in: Bacteria): D-Ribulose 5-phosphate -> D-Xylulose 5-phosphate [Sasajima 1974a]

Protein in Lacticaseibacillus casei 64H: studied in [Bourand 2013]
Natural substrates and products in Lacticaseibacillus casei 64H: D-Ribulose 5-phosphate -> D-Xylulose 5-phosphate [Bourand 2013]

Protein in Bacillus methanolicus MGA3 / ATCC53907: I3DTN4, rpeC (I3DZ65) [Le 2017]
Natural substrates and products in Bacillus methanolicus MGA3 / ATCC53907: D-Ribulose 5-phosphate <=> D-Xylulose 5-phosphate [Le 2017]

Protein in Bacillus methanolicus PB1 / NCIMB13113: rpe (I3DTP3) [Le 2017]
Natural substrates and products in Bacillus methanolicus PB1 / NCIMB13113: D-Ribulose 5-phosphate <=> D-Xylulose 5-phosphate [Le 2017]

Protein in Saccharomyces cerevisiae ATCC 204508 / S288c: RPE1 (P46969) [Shen 2015]
Natural substrates and products in Saccharomyces cerevisiae ATCC 204508 / S288c: D-Ribulose 5-phosphate <=> D-Xylulose 5-phosphate [Shen 2015]

Natural substrates and products in Bacillus methanolicus PB1: D-Ribulose 5-phosphate <=> D-Xylulose 5-phosphate [Le 2017]

References:
[Sasajima 1974a] Sasajima, K.; Yoneda, M. D-Sedoheptulose-7-phosphate: D-glyceraldehyde-3-phosphate glycolaldehydetransferase and D-ribulose-5-phosphate 3-epimerase mutants of a Bacillus species (1974), Agric. Biol. Chem., 38, 1305-1310.
[Wood 1970] Wood, T. Spectrophotometric assay for D-ribose-5-phosphate ketol-isomerase and for D-ribulose-5-phosphate 3-epimerase (1970), Anal. Biochem., 33, 297-306.
[Casazza 1986] Casazza, J.P.; Veech, R.L. The measurement of xylulose 5-phosphate, ribulose 5-phosphate, and combined sedoheptulose 7-phosphate and ribose 5-phosphate in liver tissue (1986), Anal. Biochem., 159, 243-248.
[Thom 1998] Thom, E.; Möhlmann, T.; Quick, W.P.; Camara, B.; Neuhaus, H.E. Sweet pepper plastids: enzymic equipment, characterisation of the plastidic oxidative pentose-phosphate pathway, and transport of phosphorylated intermediates across the envelope membrane (1998), Planta, 204, 226-233.
[Kusian 1992] Kusian, B.; Yoo, J.G.; Bednarski, R.; Bowien, B. The Calvin cycle enzyme pentose-5-phosphate 3-epimerase is encoded within the cfx operons of the chemoautotroph Alcaligenes eutrophus (1992), J. Bacteriol., 174, 7337-7344.
[Kopp 1999] Kopp, J.; Kopriva, S.; Suss, K.H.; Schulz, G.E. Structure and mechanism of the amphibolic enzyme D-ribulose-5-phosphate 3-epimerase from potato chloroplasts (1999), J. Mol. Biol., 287, 761-771.
[Wise 2004] Wise, E.L.; Akana, J.; Gerlt, J.A.; Rayment, I. Structure of D-ribulose 5-phosphate 3-epimerase from Synechocystis to 1.6 A resolution (2004), Acta Crystallogr. Sect. D, 60, 1687-1690.
[Anderson 2006] Anderson, L.E.; Chrostowski, J.; Carol, A.A. Enzyme co-localization with transketolase, xylulose-5-P 3-epimerase and phosphoriboisomerase in pea leaf chloroplasts (2006), Plant Sci., 171, 686-698.
[Jansen 2010] Jansen, T.; Kurian, D.; Raksajit, W.; York, S.; Summers, M.; Mäenpää, P. Characterization of trophic changes and a functional oxidative pentose phosphate pathway in Synechocystis sp. PCC 6803 (2010), Acta Physiol. Plant., 32, 511-518.
[Bourand 2013] Bourand, A.; Yebra, M.J.; Boel, G.; Maze, A.; Deutscher, J. Utilization of D-ribitol by Lactobacillus casei BL23 requires a mannose-type phosphotransferase system and three catabolic enzymes (2013), J. Bacteriol., 195, 2652-2661.
[Le 2017] Le, S.B.; Heggeset, T.M.B.; Haugen, T.; Naerdal, I.; Brautaset, T. 6-Phosphofructokinase and ribulose-5-phosphate 3-epimerase in methylotrophic Bacillus methanolicus ribulose monophosphate cycle (2017), Appl. Microbiol. Biotechnol., 101, 4185-4200 .
[Shen 2015] Shen, M.H.; Song, H.; Li, B.Z.; Yuan, Y.J. Deletion of D-ribulose-5-phosphate 3-epimerase (RPE1) induces simultaneous utilization of xylose and glucose in xylose-utilizing Saccharomyces cerevisiae (2015), Biotechnol. Lett., 37, 1031-1036 .
[Lin 2017] Lin, P.; Saha, R.; Zhang, F.; Pakrasi, H. Metabolic engineering of the pentose phosphate pathway for enhanced limonene production in the cyanobacterium Synechocystis sp. PCC 6803 (2017), Sci. Rep., 7, 17503-17512 .